Relations of Homo sapiens MAP4K3 in PhosphoSitePlus, through Pathway Commons

MAP4K3 controls phosphorylation of ACE2 [PMID 33436498, 35894122]; IKBKB [PMID 18957422, 24386391, 35966593]; IQGAP1 [PMID 31431460]; PRKCQ [PMID 11772397, 12409308, 16009340, 16252004, 17192257, 18212246 and 10 more]; TFEB [PMID 29507340].